arginine degradation I (arginase pathway)

Organism: Homo sapiens
Source: HumanCyc (Pathway Commons 12) ARGASEDEG-PWY

General Background Arginase-mediated arg degradation is initiated by the enzyme arginase, catalyzing the hydrolysis of arg to form L-ornithine and urea. Variations of the arg-degradation pathway include arginine degradation I (arginase pathway), arginine degradation VI (arginase 2 pathway). About This Pathway This variant is the "classical" arginase pathway. In this pathway arg is converted into glt in a series of three steps; following the initial step, catalyzed by arginase, L-ornithine is converted to l-glutamate_gamma-semialdehyde by cplx-6747 (OAT). l-glutamate_gamma-semialdehyde undergoes a spontaneous conversion to (S)-1-pyrroline-5-carboxylate, which is then coverted in the third step, catalyzed by cplx-6746, to glt. In a subsequent step glutamate dehydrogenase (GDH) removes the amino group from glt, generating 2-oxoglutarate, which is fed to the tca (see glutamate-deg1-pwy). Such conversion into glt is a common route for the degradation of amino acids, including gln, his, and pro (see the pathways glutamine degradation I, hisdeg-pwy and prout-pwy). The enzymes catalyzing the reactions of this pathway are present in the mitochondrial matrix. There are two isoforms of arginase - a mitochondrial form, cplx-6622, and a cytosolic form, cplx-6621. The cytosolic arginases, however, are believed to be involved mostly in the urea cycle (see urea cycle) (PMID 6408859), although this notion has been questioned (PMID 15050972). Arginases were found in many tissues, including kidney and prostate, brain, skeletal muscle, placenta, lung, mammary gland, macrophage, uterus, testis, and gut (PMID 9256072, 15050972).

Steps in order:

Step 1: L-arginine + H2O → urea + L-ornithine
Inputs: H2O + arg
Outputs: L-ornithine + urea
Location: cytosol
Enzyme or catalyst: arginase type 2 with cofactor Mn2+; inhibited by pro; inhibited by leu; inhibited by borate; inhibited by val; inhibited by ile; inhibited by L-2-aminopentanoate; inhibited by L-citrulline | Arginase-2, mitochondrial (ARG2) [mitochondrion] | Arginase-1 (ARG1) [cytoplasm] | arginase type 1; inhibited by D-octopine; inhibited by L-canavanine; inhibited by lys; activated by L-ornithine; activated by Mn2+; inhibited by homoarginine; inhibited by L-arginino-succinate (EC 3.5.3.1)
Where:
  arginase type 2 = complex of 3 Arginase-2, mitochondrial (ARG2)
  borate = boric acid
  L-2-aminopentanoate = L-2-aminopentanoic acid
  arginase type 1 = complex of 3 Arginase-1 (ARG1)
  homoarginine = L-homoarginine
  L-arginino-succinate = (N(omega)-L-arginino)succinic acid
PMID: 16128822, 11370664, 2515788, 2241902
Followed by: step 2

Step 2: L-ornithine + 2-oxoglutarate ↔ L-glutamate + L-glutamate gamma-semialdehyde
Inputs: L-ornithine + 2-oxoglutarate
Outputs: L-glutamate gamma-semialdehyde + glt
Reversible.
Location: cytosol
Enzyme or catalyst: Ornithine aminotransferase, renal form (OAT) [mitochondrial matrix] | ornithine aminotransferase with cofactor pyridoxal-P (EC 2.6.1.13)
Where:
  L-glutamate gamma-semialdehyde = L-glutamic 5-semialdehyde
  ornithine aminotransferase = complex of 4 Ornithine aminotransferase, renal form (OAT)
PMID: 6819292
Followed by: step 3

Step 3: L-glutamate gamma-semialdehyde ↔ (S)-1-pyrroline-5-carboxylate + H2O + H+
Inputs: L-glutamate gamma-semialdehyde
Outputs: (S)-1-pyrroline-5-carboxylate + H+ + H2O
Location: cytosol
Followed by: step 4

Step 4: (S)-1-pyrroline-5-carboxylate + NAD+ + 2 H2O → L-glutamate + NADH + H+
Inputs: (S)-1-pyrroline-5-carboxylate + 2 H2O + NAD+
Outputs: glt + NADH + H+
Location: cytosol
Enzyme or catalyst: delta-1-pyrroline-5-carboxylate dehydrogenase | Delta-1-pyrroline-5-carboxylate dehydrogenase, mitochondrial (ALDH4A1) (EC 1.5.1.-)
Where:
  delta-1-pyrroline-5-carboxylate dehydrogenase = complex of 2 Delta-1-pyrroline-5-carboxylate dehydrogenase, mitochondrial (ALDH4A1)
PMID: 8621661

Participating genes (4): ALDH4A1, ARG1, ARG2, OAT